L-methionyl-(R)-S-oxide-[protein] (cpd42269) in ModelSEED biochemistry

Formed in:
- H2O + trdox + L-methionyl-[protein] <=> thioredoxin-dithiol + L-methionyl-(R)-S-oxide-[protein] (rxn49600)
- H2O + a_quinone + L-methionyl-[protein] <=> a quinol + L-methionyl-(R)-S-oxide-[protein] (rxn53118)